RHEA:18633: carbamoyl-phosphate synthase (glutamine-hydrolyzing) (part 2 of 2)

- Methanococcus maripaludis (strain C7 / ATCC BAA-1331): carA, Carbamoyl phosphate synthase small chain (A6VHH7; by sequence model)
- Methanococcus maripaludis (strain DSM 14266 / JCM 13030 / NBRC 101832 / S2 / LL): carA, Carbamoyl phosphate synthase small chain (Q6LWW5; by sequence model)
- Methanococcus vannielii (strain ATCC 35089 / DSM 1224 / JCM 13029 / OCM 148 / SB): carA, Carbamoyl phosphate synthase small chain (A6UQN4; by sequence model)
- Methanocorpusculum labreanum (strain ATCC 43576 / DSM 4855 / Z): carB, Carbamoyl phosphate synthase large chain (A2SQ53; by sequence model)
- Methanoculleus marisnigri (strain ATCC 35101 / DSM 1498 / JR1): carB, Carbamoyl phosphate synthase large chain (A3CU73; by sequence model)
- Methanopyrus kandleri (strain AV19 / DSM 6324 / JCM 9639 / NBRC 100938): carB2, Carbamoyl phosphate synthase large chain, C-terminal section (Q8TUT7; by similarity); carB1, Carbamoyl phosphate synthase large chain, N-terminal section (Q8TWX0; by similarity); carA, Carbamoyl phosphate synthase small chain (Q8TY15; by sequence model)
- Methanoregula boonei (strain DSM 21154 / JCM 14090 / 6A8): carB, Carbamoyl phosphate synthase large chain (A7I6J1; by sequence model)
- Methanosarcina acetivorans (strain ATCC 35395 / DSM 2834 / JCM 12185 / C2A): carA, Carbamoyl phosphate synthase small chain (Q8TNY3; by sequence model); carB, Carbamoyl phosphate synthase large chain (Q8TNY4; by sequence model)
- Methanosarcina barkeri: carB, Carbamoyl phosphate synthase large chain (P13258; by sequence model)
- Methanosarcina barkeri (strain Fusaro / DSM 804): carB, Carbamoyl phosphate synthase large chain (Q469Z7; by sequence model)
- Methanosarcina mazei (strain ATCC BAA-159 / DSM 3647 / Goe1 / Go1 / JCM 11833 / OCM 88) (Methanosarcina frisia): carB, Carbamoyl phosphate synthase large chain (P58944; by sequence model); carA, Carbamoyl phosphate synthase small chain (Q8Q0U4; by sequence model)
- Methanosphaerula palustris (strain ATCC BAA-1556 / DSM 19958 / E1-9c): carB, Carbamoyl phosphate synthase large chain (B8GEA3; by sequence model)
- Methanospirillum hungatei JF-1 (strain ATCC 27890 / DSM 864 / NBRC 100397 / JF-1): carB, Carbamoyl phosphate synthase large chain (Q2FLD9; by sequence model)
- Methanothermobacter thermautotrophicus (strain ATCC 29096 / DSM 1053 / JCM 10044 / NBRC 100330 / Delta H) (Methanobacterium thermoautotrophicum): carB, Carbamoyl phosphate synthase large chain (O27077; by sequence model); carA, Carbamoyl phosphate synthase small chain (O27079; by sequence model)
- Methanothrix thermoacetophila (strain DSM 6194 / JCM 14653 / NBRC 101360 / PT) (Methanosaeta thermophila): carB, Carbamoyl phosphate synthase large chain (A0B8K9; by sequence model)
- Micrococcus luteus (strain ATCC 4698 / DSM 20030 / JCM 1464 / CCM 169 / CCUG 5858 / IAM 1056 / NBRC 3333 / NCIMB 9278 / NCTC 2665 / VKM Ac-2230) (Micrococcus lysodeikticus): carB, Carbamoyl phosphate synthase large chain (C5CCF1; by sequence model)
- Mus musculus (Mouse): Cad, Multifunctional protein CAD (B2RQC6; by similarity)
- Mycobacterium bovis (strain ATCC BAA-935 / AF2122/97): carB, Carbamoyl phosphate synthase large chain (Q7U054; by sequence model); carA, Carbamoyl phosphate synthase small chain (Q7U055; by sequence model)
- Mycobacterium leprae (strain TN): carB, Carbamoyl phosphate synthase large chain (Q9CCR2; by sequence model); carA, Carbamoyl phosphate synthase small chain (Q9CCR3; by sequence model)
- Mycobacterium sp. (strain JLS): carB, Carbamoyl phosphate synthase large chain (A3PZ65; by sequence model)
- Mycobacterium sp. (strain KMS): carB, Carbamoyl phosphate synthase large chain (A1UFK4; by sequence model)
- Mycobacterium sp. (strain MCS): carB, Carbamoyl phosphate synthase large chain (Q1B9F9; by sequence model)
- Mycobacterium tuberculosis (strain ATCC 25618 / H37Rv): carB, Carbamoyl phosphate synthase large chain (P9WPK3; by sequence model); carA, Carbamoyl phosphate synthase small chain (P9WPK5; by sequence model)
- Mycobacterium tuberculosis (strain CDC 1551 / Oshkosh): carB, Carbamoyl phosphate synthase large chain (P9WPK2; by sequence model); carA, Carbamoyl phosphate synthase small chain (P9WPK4; by sequence model)
- Mycolicibacterium gilvum (strain PYR-GCK) (Mycobacterium gilvum (strain PYR-GCK)): carB, Carbamoyl phosphate synthase large chain (A4TBY6; by sequence model)
- Mycolicibacterium paratuberculosis (strain ATCC BAA-968 / K-10) (Mycobacterium paratuberculosis): carA, Carbamoyl phosphate synthase small chain (Q741H2; by sequence model)
- Mycolicibacterium vanbaalenii (strain DSM 7251 / JCM 13017 / BCRC 16820 / KCTC 9966 / NRRL B-24157 / PYR-1) (Mycobacterium vanbaalenii): carB, Carbamoyl phosphate synthase large chain (A1T8H1; by sequence model)
- Myxococcus xanthus (strain DK1622): carB, Carbamoyl phosphate synthase large chain (Q1D6Y8; by sequence model)
- Natranaerobius thermophilus (strain ATCC BAA-1301 / DSM 18059 / JW/NM-WN-LF): carB, Carbamoyl phosphate synthase large chain (B2A170; by sequence model)
- Neisseria gonorrhoeae: carA, Carbamoyl phosphate synthase small chain (Q50983; by sequence model); carB, Carbamoyl phosphate synthase large chain (Q59599; by sequence model)
- Neisseria meningitidis serogroup A / serotype 4A (strain DSM 15465 / Z2491): carA, Carbamoyl phosphate synthase small chain (Q9JVZ6; by sequence model); carB, Carbamoyl phosphate synthase large chain (Q9JW02; by sequence model)
- Neisseria meningitidis serogroup B (strain ATCC BAA-335 / MC58): carB, Carbamoyl phosphate synthase large chain (Q9JXW8; by sequence model); carA, Carbamoyl phosphate synthase small chain (Q9JXX4; by sequence model)
- Nitratidesulfovibrio vulgaris (strain ATCC 29579 / DSM 644 / CCUG 34227 / NCIMB 8303 / VKM B-1760 / Hildenborough) (Desulfovibrio vulgaris): carA, Carbamoyl phosphate synthase small chain (Q726J4; by sequence model)
- Nitratidesulfovibrio vulgaris (strain DP4) (Desulfovibrio vulgaris): carA, Carbamoyl phosphate synthase small chain (A1VA26; by sequence model)
- Nitratidesulfovibrio vulgaris (strain DSM 19637 / Miyazaki F) (Desulfovibrio vulgaris): carA, Carbamoyl phosphate synthase small chain (Q8KZA0; by sequence model)
- Nostoc sp. (strain PCC 7120 / SAG 25.82 / UTEX 2576): carB, Carbamoyl phosphate synthase large chain (Q8YQL2; by sequence model); carA, Carbamoyl phosphate synthase small chain (Q8YXQ7; by sequence model)
- Oceanobacillus iheyensis (strain DSM 14371 / CIP 107618 / JCM 11309 / KCTC 3954 / HTE831): carA, Carbamoyl phosphate synthase small chain (Q8CXH8; by sequence model)
- Oenococcus oeni (strain ATCC BAA-331 / PSU-1): carB, Carbamoyl phosphate synthase large chain (Q04H29; by sequence model)
- Oryza sativa subsp. japonica (Rice): CARB, Carbamoyl phosphate synthase arginine-specific large chain, chloroplastic (B9EXM2; by similarity); CARA, Carbamoyl phosphate synthase small chain, chloroplastic (Q6YV23; by similarity)
- Paenarthrobacter aurescens (strain TC1): carB, Carbamoyl phosphate synthase large chain (A1R6Z3; by sequence model)
- Parastagonospora nodorum (strain SN15 / ATCC MYA-4574 / FGSC 10173) (Glume blotch fungus) (Phaeosphaeria nodorum): CPA1, Carbamoyl phosphate synthase arginine-specific small chain (Q0U5H7; by similarity)
- Parasynechococcus marenigrum (strain WH8102): carA, Carbamoyl phosphate synthase small chain (Q7U7F9; by sequence model)
- Pasteurella multocida (strain Pm70): carB, Carbamoyl phosphate synthase large chain (Q9CKV0; by sequence model); carA, Carbamoyl phosphate synthase small chain (Q9CKV3; by sequence model)
- Pectobacterium atrosepticum (strain SCRI 1043 / ATCC BAA-672) (Erwinia carotovora subsp. atroseptica): carA, Carbamoyl phosphate synthase small chain (Q6D0C8; by sequence model)
- Pediococcus pentosaceus (strain ATCC 25745 / CCUG 21536 / LMG 10740 / 183-1w): carB, Carbamoyl phosphate synthase large chain (Q03HB0; by sequence model)
- Pelotomaculum thermopropionicum (strain DSM 13744 / JCM 10971 / SI): carB, Carbamoyl phosphate synthase large chain (A5D508; by sequence model)
- Photobacterium profundum (strain SS9): carA, Carbamoyl phosphate synthase small chain (Q6LUK6; by sequence model)
- Photorhabdus laumondii subsp. laumondii (strain DSM 15139 / CIP 105565 / TT01) (Photorhabdus luminescens subsp. laumondii): carA, Carbamoyl phosphate synthase small chain (Q7N8W2; by sequence model)
- Polynucleobacter asymbioticus (strain DSM 18221 / CIP 109841 / QLW-P1DMWA-1) (Polynucleobacter necessarius subsp. asymbioticus): carA, Carbamoyl phosphate synthase small chain (A4SXM1; by sequence model)
- Polynucleobacter necessarius subsp. necessarius (strain STIR1): carA, Carbamoyl phosphate synthase small chain (B1XUM3; by sequence model)
- Porphyra purpurea (Red seaweed) (Ulva purpurea): carA, Carbamoyl phosphate synthase small chain (P51201; by sequence model)
- Prosthecochloris aestuarii (strain DSM 271 / SK 413): carA, Carbamoyl phosphate synthase small chain (B4S5S1; by sequence model)
- Pseudarthrobacter chlorophenolicus (strain ATCC 700700 / DSM 12829 / CIP 107037 / JCM 12360 / KCTC 9906 / NCIMB 13794 / A6) (Arthrobacter chlorophenolicus): carB, Carbamoyl phosphate synthase large chain (B8H8U5; by sequence model)
- Pseudomonas aeruginosa (strain ATCC 15692 / DSM 22644 / CIP 104116 / JCM 14847 / LMG 12228 / 1C / PRS 101 / PAO1): carA, Carbamoyl phosphate synthase small chain (P38098; by sequence model); carB, Carbamoyl phosphate synthase large chain (P38100; by sequence model)
- Pseudomonas putida (strain ATCC 47054 / DSM 6125 / CFBP 8728 / NCIMB 11950 / KT2440): carA, Carbamoyl phosphate synthase small chain (Q88DU5; by sequence model); carB, Carbamoyl phosphate synthase large chain (Q88DU6; by sequence model)
- Pseudomonas syringae pv. tomato (strain ATCC BAA-871 / DC3000): carA, Carbamoyl phosphate synthase small chain (Q87WP3; by sequence model); carB, Carbamoyl phosphate synthase large chain (Q87WP4; by sequence model)
- Pseudothermotoga lettingae (strain ATCC BAA-301 / DSM 14385 / NBRC 107922 / TMO) (Thermotoga lettingae): carB, Carbamoyl phosphate synthase large chain (A8F453; by sequence model)
- Pyrobaculum aerophilum (strain ATCC 51768 / DSM 7523 / JCM 9630 / CIP 104966 / NBRC 100827 / IM2): carB, Carbamoyl phosphate synthase large chain (Q8ZY48; by sequence model); carA, Carbamoyl phosphate synthase small chain (Q8ZY49; by sequence model)
- Pyrococcus furiosus (strain ATCC 43587 / DSM 3638 / JCM 8422 / Vc1): carB, Carbamoyl phosphate synthase large chain (Q8U085; by sequence model); carA, Carbamoyl phosphate synthase small chain (Q8U086; by sequence model)
- Pyropia yezoensis (Susabi-nori) (Porphyra yezoensis): carA, Carbamoyl phosphate synthase small chain (Q1XDT6; by sequence model)
- Ralstonia nicotianae (strain ATCC BAA-1114 / GMI1000) (Ralstonia solanacearum): carB, Carbamoyl phosphate synthase large chain (Q8XZ83; by sequence model); carA, Carbamoyl phosphate synthase small chain (Q8XZ85; by sequence model)
- Renibacterium salmoninarum (strain ATCC 33209 / DSM 20767 / JCM 11484 / NBRC 15589 / NCIMB 2235): carB, Carbamoyl phosphate synthase large chain (A9WSA8; by sequence model)
- Rhizobium meliloti (strain 1021) (Ensifer meliloti) (Sinorhizobium meliloti): carA, Carbamoyl phosphate synthase small chain (Q92N95; by sequence model); carB, Carbamoyl phosphate synthase large chain (Q92PZ4; by sequence model)
- Rhodopirellula baltica (strain DSM 10527 / NCIMB 13988 / SH1): carA, Carbamoyl phosphate synthase small chain (Q7UGJ6; by sequence model); carB, Carbamoyl phosphate synthase large chain (Q7UJ58; by sequence model)
- Rubrivivax gelatinosus (strain NBRC 100245 / IL144): carA, Carbamoyl phosphate synthase small chain (Q9JP87; by sequence model)
- Rubrobacter xylanophilus (strain DSM 9941 / JCM 11954 / NBRC 16129 / PRD-1): carB, Carbamoyl phosphate synthase large chain (Q1AVY9; by sequence model)
- Ruegeria pomeroyi (strain ATCC 700808 / DSM 15171 / DSS-3) (Silicibacter pomeroyi): carA, Carbamoyl phosphate synthase small chain (Q5LTN6; by sequence model)
- Saccharolobus islandicus (strain L.S.2.15 / Lassen #1) (Sulfolobus islandicus): carB, Carbamoyl phosphate synthase large chain (C3MQE3; by sequence model)
- Saccharolobus islandicus (strain M.14.25 / Kamchatka #1) (Sulfolobus islandicus): carB, Carbamoyl phosphate synthase large chain (C3MW21; by sequence model)
- Saccharolobus islandicus (strain M.16.27) (Sulfolobus islandicus): carB, Carbamoyl phosphate synthase large chain (C3N664; by sequence model)
- Saccharolobus islandicus (strain M.16.4 / Kamchatka #3) (Sulfolobus islandicus): carB, Carbamoyl phosphate synthase large chain (C4KHM7; by sequence model)
- Saccharolobus islandicus (strain Y.G.57.14 / Yellowstone #1) (Sulfolobus islandicus): carB, Carbamoyl phosphate synthase large chain (C3NEM0; by sequence model)
- Saccharolobus islandicus (strain Y.N.15.51 / Yellowstone #2) (Sulfolobus islandicus): carB, Carbamoyl phosphate synthase large chain (C3NH23; by sequence model)
- Saccharolobus solfataricus (strain ATCC 35092 / DSM 1617 / JCM 11322 / P2) (Sulfolobus solfataricus): carA, Carbamoyl phosphate synthase small chain (Q59968; by sequence model); carB, Carbamoyl phosphate synthase large chain (Q59969; by sequence model)
- Salmonella typhi: carB, Carbamoyl phosphate synthase large chain (Q8Z9L7; by sequence model); carA, Carbamoyl phosphate synthase small chain (Q8Z9L8; by sequence model)
- Salmonella typhimurium (strain LT2 / SGSC1412 / ATCC 700720): carA, Carbamoyl phosphate synthase small chain (P14845; by sequence model); carB, Carbamoyl phosphate synthase large chain (P14846; by sequence model)
- Schizosaccharomyces pombe (strain 972 / ATCC 24843) (Fission yeast): arg5, Carbamoyl phosphate synthase arginine-specific small chain (O60060; by similarity); arg4, Carbamoyl phosphate synthase arginine-specific large chain, mitochondrial (O94313; by similarity); ura1, Multifunctional protein ura1 (Q09794; curator inference; PMID:8590465)
- Shewanella oneidensis (strain ATCC 700550 / JCM 31522 / CIP 106686 / LMG 19005 / NCIMB 14063 / MR-1): carA, Carbamoyl phosphate synthase small chain (Q8EHS6; by sequence model)
- Shigella flexneri: carB, Carbamoyl phosphate synthase large chain (P63738; by sequence model)
- Solidesulfovibrio magneticus (strain ATCC 700980 / DSM 13731 / RS-1) (Desulfovibrio magneticus): carA, Carbamoyl phosphate synthase small chain (C4XRH8; by sequence model)
- Squalus acanthias (Spiny dogfish): CAD, Multifunctional protein CAD (Q91437; by similarity)
- Staphylococcus aureus (strain COL): carB, Carbamoyl phosphate synthase large chain (Q5HGM9; by sequence model); carA, Carbamoyl phosphate synthase small chain (Q5HGN0; by sequence model)
- Staphylococcus aureus (strain JH1): carB, Carbamoyl phosphate synthase large chain (A6U122; by sequence model)
- Staphylococcus aureus (strain JH9): carB, Carbamoyl phosphate synthase large chain (A5IS88; by sequence model)
- Staphylococcus aureus (strain MRSA252): carB, Carbamoyl phosphate synthase large chain (Q6GHN2; by sequence model); carA, Carbamoyl phosphate synthase small chain (Q6GHN3; by sequence model)
- Staphylococcus aureus (strain MSSA476): carB, Carbamoyl phosphate synthase large chain (Q6GA10; by sequence model); carA, Carbamoyl phosphate synthase small chain (Q6GA11; by sequence model)
- Staphylococcus aureus (strain MW2): carB, Carbamoyl phosphate synthase large chain (P58940; by sequence model); carA, Carbamoyl phosphate synthase small chain (P63730; by sequence model)
- Staphylococcus aureus (strain Mu3 / ATCC 700698): carB, Carbamoyl phosphate synthase large chain (A7X1F4; by sequence model)
- Staphylococcus aureus (strain Mu50 / ATCC 700699): carA, Carbamoyl phosphate synthase small chain (P63729; by sequence model); carB, Carbamoyl phosphate synthase large chain (P63739; by sequence model)
- Staphylococcus aureus (strain N315): carB, Carbamoyl phosphate synthase large chain (P63740; by sequence model); carA, Carbamoyl phosphate synthase small chain (P99147; by sequence model)
- Staphylococcus aureus (strain NCTC 8325 / PS 47): carB, Carbamoyl phosphate synthase large chain (Q2FZ72; by sequence model)
- Staphylococcus aureus (strain Newman): carB, Carbamoyl phosphate synthase large chain (A6QGA4; by sequence model)
- Staphylococcus aureus (strain USA300 / TCH1516): carB, Carbamoyl phosphate synthase large chain (A8Z3P0; by sequence model)
- Staphylococcus aureus (strain USA300): carB, Carbamoyl phosphate synthase large chain (Q2FHN5; by sequence model)
- Staphylococcus aureus (strain bovine RF122 / ET3-1): carB, Carbamoyl phosphate synthase large chain (Q2YXG5; by sequence model)
- Staphylococcus carnosus (strain TM300): carB, Carbamoyl phosphate synthase large chain (B9DPN2; by sequence model)
- Staphylococcus epidermidis (strain ATCC 12228 / FDA PCI 1200): carB, Carbamoyl phosphate synthase large chain (Q8CPJ4; by sequence model); carA, Carbamoyl phosphate synthase small chain (Q8CPJ5; by sequence model)
- Staphylococcus epidermidis (strain ATCC 35984 / DSM 28319 / BCRC 17069 / CCUG 31568 / BM 3577 / RP62A): carB, Carbamoyl phosphate synthase large chain (Q5HPY8; by sequence model); carA, Carbamoyl phosphate synthase small chain (Q5HPY9; by sequence model)
- Staphylococcus haemolyticus (strain JCSC1435): carA, Carbamoyl phosphate synthase small chain (Q4L5Q4; by sequence model); carB, Carbamoyl phosphate synthase large chain (Q4L5Q5; by sequence model)
- Staphylococcus saprophyticus subsp. saprophyticus (strain ATCC 15305 / DSM 20229 / NCIMB 8711 / NCTC 7292 / S-41): carA, Carbamoyl phosphate synthase small chain (Q49WY3; by sequence model); carB, Carbamoyl phosphate synthase large chain (Q49WY4; by sequence model)
- Streptococcus agalactiae serotype III (strain NEM316): carA, Carbamoyl phosphate synthase small chain (P63731; by sequence model); carB, Carbamoyl phosphate synthase large chain (Q8E5F5; by sequence model)
- Streptococcus agalactiae serotype Ia (strain ATCC 27591 / A909 / CDC SS700): carB, Carbamoyl phosphate synthase large chain (Q3K150; by sequence model)
- Streptococcus agalactiae serotype V (strain ATCC BAA-611 / 2603 V/R): carA, Carbamoyl phosphate synthase small chain (P63732; by sequence model); carB, Carbamoyl phosphate synthase large chain (Q8DZQ7; by sequence model)
- Streptococcus equi subsp. equi (strain 4047): carB, Carbamoyl phosphate synthase large chain (C0M756; by sequence model)
- Streptococcus equi subsp. zooepidemicus (strain H70): carB, Carbamoyl phosphate synthase large chain (C0MEH1; by sequence model)
- Streptococcus gordonii (strain Challis / ATCC 35105 / BCRC 15272 / CH1 / DL1 / V288): carB, Carbamoyl phosphate synthase large chain (A8AX83; by sequence model)
- Streptococcus mutans serotype c (strain ATCC 700610 / UA159): carB, Carbamoyl phosphate synthase large chain (Q8DUP3; by sequence model); carA, Carbamoyl phosphate synthase small chain (Q8DUP4; by sequence model)
- Streptococcus pneumoniae (strain 70585): carB, Carbamoyl phosphate synthase large chain (C1C7Q3; by sequence model)
- Streptococcus pneumoniae (strain ATCC 700669 / Spain 23F-1): carB, Carbamoyl phosphate synthase large chain (B8ZJT9; by sequence model)
- Streptococcus pneumoniae (strain ATCC BAA-255 / R6): carA, Carbamoyl phosphate synthase small chain (P63734; by sequence model); carB, Carbamoyl phosphate synthase large chain (Q8CWR0; by sequence model)
- Streptococcus pneumoniae (strain CGSP14): carB, Carbamoyl phosphate synthase large chain (B2IQ67; by sequence model)
- Streptococcus pneumoniae (strain Hungary19A-6): carB, Carbamoyl phosphate synthase large chain (B1IC65; by sequence model)
- Streptococcus pneumoniae (strain JJA): carB, Carbamoyl phosphate synthase large chain (C1CEM9; by sequence model)
- Streptococcus pneumoniae (strain P1031): carB, Carbamoyl phosphate synthase large chain (C1CL09; by sequence model)
- Streptococcus pneumoniae (strain Taiwan19F-14): carB, Carbamoyl phosphate synthase large chain (C1CR31; by sequence model)
- Streptococcus pneumoniae serotype 19F (strain G54): carB, Carbamoyl phosphate synthase large chain (B5E512; by sequence model)
- Streptococcus pneumoniae serotype 2 (strain D39 / NCTC 7466): carB, Carbamoyl phosphate synthase large chain (Q04K48; by sequence model)
- Streptococcus pneumoniae serotype 4 (strain ATCC BAA-334 / TIGR4): carA, Carbamoyl phosphate synthase small chain (P63733; by sequence model); carB, Carbamoyl phosphate synthase large chain (Q97QE4; by sequence model)
- Streptococcus pyogenes serotype M1: carA, Carbamoyl phosphate synthase small chain (P63735; by sequence model); carB, Carbamoyl phosphate synthase large chain (Q9A0C6; by sequence model)
- Streptococcus pyogenes serotype M18 (strain MGAS8232): carA, Carbamoyl phosphate synthase small chain (P58894; by sequence model); carB, Carbamoyl phosphate synthase large chain (P58941; by sequence model)
- Streptococcus pyogenes serotype M3 (strain ATCC BAA-595 / MGAS315): carA, Carbamoyl phosphate synthase small chain (P0DA12; by sequence model); carB, Carbamoyl phosphate synthase large chain (P0DA14; by sequence model)
- Streptococcus pyogenes serotype M3 (strain SSI-1): carA, Carbamoyl phosphate synthase small chain (P0DA13; by sequence model); carB, Carbamoyl phosphate synthase large chain (P0DA15; by sequence model)
- Streptococcus pyogenes serotype M49 (strain NZ131): carB, Carbamoyl phosphate synthase large chain (B5XKW2; by sequence model)
- Streptococcus pyogenes serotype M5 (strain Manfredo): carB, Carbamoyl phosphate synthase large chain (A2RF60; by sequence model)
- Streptococcus pyogenes serotype M6 (strain ATCC BAA-946 / MGAS10394): carB, Carbamoyl phosphate synthase large chain (Q5XCR6; by sequence model); carA, Carbamoyl phosphate synthase small chain (Q5XCR8; by sequence model)
- Streptococcus sanguinis (strain SK36): carB, Carbamoyl phosphate synthase large chain (A3CNI5; by sequence model)
- Streptococcus thermophilus (strain ATCC BAA-250 / LMG 18311): carB, Carbamoyl phosphate synthase large chain (Q5M5F6; by sequence model)
- Streptococcus thermophilus (strain ATCC BAA-491 / LMD-9): carB, Carbamoyl phosphate synthase large chain (Q03LT8; by sequence model)
- Streptococcus thermophilus (strain CNRZ 1066): carB, Carbamoyl phosphate synthase large chain (Q5M0W9; by sequence model)
- Streptococcus uberis (strain ATCC BAA-854 / 0140J): carB, Carbamoyl phosphate synthase large chain (B9DRV7; by sequence model)
- Streptomyces avermitilis (strain ATCC 31267 / DSM 46492 / JCM 5070 / NBRC 14893 / NCIMB 12804 / NRRL 8165 / MA-4680): carB, Carbamoyl phosphate synthase large chain (Q827Q7; by sequence model); carA, Carbamoyl phosphate synthase small chain (Q827Q8; by sequence model)
- Streptomyces coelicolor (strain ATCC BAA-471 / A3(2) / M145): carA, Carbamoyl phosphate synthase small chain (Q9KXR5; by sequence model); carB, Carbamoyl phosphate synthase large chain (Q9KXR6; by sequence model)
- Streptomyces griseus subsp. griseus (strain JCM 4626 / CBS 651.72 / NBRC 13350 / KCC S-0626 / ISP 5235): carB, Carbamoyl phosphate synthase large chain (B1W463; by sequence model)
- Stutzerimonas stutzeri (Pseudomonas stutzeri): carA, Carbamoyl phosphate synthase small chain (P38099; by sequence model)
- Sulfolobus acidocaldarius (strain ATCC 33909 / DSM 639 / JCM 8929 / NBRC 15157 / NCIMB 11770): carB, Carbamoyl phosphate synthase large chain (Q4J8E8; by sequence model); carA, Carbamoyl phosphate synthase small chain (Q4J8E9; by sequence model)
- Sulfurisphaera tokodaii (strain DSM 16993 / JCM 10545 / NBRC 100140 / 7) (Sulfolobus tokodaii): carB, Carbamoyl phosphate synthase large chain (Q970U7; by sequence model); carA, Carbamoyl phosphate synthase small chain (Q970U8; by sequence model)
- Symbiobacterium thermophilum (strain DSM 24528 / JCM 14929 / IAM 14863 / T): carB, Carbamoyl phosphate synthase large chain (Q67Q54; by sequence model); carA, Carbamoyl phosphate synthase small chain (Q67Q55; by sequence model)
- Synechococcus elongatus (strain ATCC 33912 / PCC 7942 / FACHB-805) (Anacystis nidulans R2): carA, Carbamoyl phosphate synthase small chain (Q31LB7; by sequence model)
- Synechococcus sp. (strain ATCC 27144 / PCC 6301 / SAUG 1402/1) (Anacystis nidulans): carA, Carbamoyl phosphate synthase small chain (Q5N0L0; by sequence model)
- Synechococcus sp. (strain RCC307): carA, Carbamoyl phosphate synthase small chain (A5GTM5; by sequence model)
- Synechocystis sp. (strain ATCC 27184 / PCC 6803 / Kazusa): carA, Carbamoyl phosphate synthase small chain (P74587; by sequence model); carB, Carbamoyl phosphate synthase large chain (Q55756; by sequence model)
- Syntrophotalea carbinolica (strain DSM 2380 / NBRC 103641 / GraBd1) (Pelobacter carbinolicus): carA, Carbamoyl phosphate synthase small chain (Q3A450; by sequence model)
- Teredinibacter turnerae (strain ATCC 39867 / T7901): carA, Carbamoyl phosphate synthase small chain (C5BQ30; by sequence model)
- Thermoanaerobacter pseudethanolicus (strain ATCC 33223 / 39E) (Clostridium thermohydrosulfuricum): carB, Carbamoyl phosphate synthase large chain (B0KBW4; by sequence model)
- Thermoanaerobacter sp. (strain X514): carB, Carbamoyl phosphate synthase large chain (B0K4D7; by sequence model)
- Thermomicrobium roseum (strain ATCC 27502 / DSM 5159 / P-2): carB, Carbamoyl phosphate synthase large chain (B9KXM5; by sequence model)
- Thermoplasma acidophilum (strain ATCC 25905 / DSM 1728 / JCM 9062 / NBRC 15155 / AMRC-C165): carA, Carbamoyl phosphate synthase small chain (Q9HK16; by sequence model); carB, Carbamoyl phosphate synthase large chain (Q9HK17; by sequence model)
- Thermoplasma volcanium (strain ATCC 51530 / DSM 4299 / JCM 9571 / NBRC 15438 / GSS1): carB, Carbamoyl phosphate synthase large chain (Q97AJ3; by sequence model); carA, Carbamoyl phosphate synthase small chain (Q97AJ4; by sequence model)
- Thermosynechococcus vestitus (strain NIES-2133 / IAM M-273 / BP-1): carA, Carbamoyl phosphate synthase small chain (Q8DKU5; by sequence model)
- Thermotoga maritima (strain ATCC 43589 / DSM 3109 / JCM 10099 / NBRC 100826 / MSB8): carB, Carbamoyl phosphate synthase large chain (Q9WZ27; by sequence model); carA, Carbamoyl phosphate synthase small chain (Q9WZ28; by sequence model)
- Thermotoga neapolitana (strain ATCC 49049 / DSM 4359 / NBRC 107923 / NS-E): carB, Carbamoyl phosphate synthase large chain (B9KB91; by sequence model)
- Thermotoga petrophila (strain ATCC BAA-488 / DSM 13995 / JCM 10881 / RKU-1): carB, Carbamoyl phosphate synthase large chain (A5IJL8; by sequence model)
- Thermotoga sp. (strain RQ2): carB, Carbamoyl phosphate synthase large chain (B1L8T8; by sequence model)
- Thermus thermophilus (strain ATCC 27634 / DSM 579 / HB8): carB, Carbamoyl phosphate synthase large chain (Q5SKN1; by sequence model); carA, Carbamoyl phosphate synthase small chain (Q5SLL3; by sequence model)
- Thermus thermophilus (strain ATCC BAA-163 / DSM 7039 / HB27): carB, Carbamoyl phosphate synthase large chain (P96495; by sequence model); carA, Carbamoyl phosphate synthase small chain (Q72GZ0; by sequence model)
- Thioalkalivibrio sulfidiphilus (strain HL-EbGR7): carA, Carbamoyl phosphate synthase small chain (B8GNX4; by sequence model)
- Trichoderma virens (Gliocladium virens) (Hypocrea virens): cpa1, Carbamoyl phosphate synthase arginine-specific small chain (P87183; by similarity)
- Vibrio cholerae serotype O1 (strain ATCC 39315 / El Tor Inaba N16961): carA, Carbamoyl phosphate synthase small chain (Q9KPH8; by sequence model); carB, Carbamoyl phosphate synthase large chain (Q9KPH9; by sequence model)
- Vibrio parahaemolyticus serotype O3:K6 (strain RIMD 2210633): carB, Carbamoyl phosphate synthase large chain (Q87SF3; by sequence model); carA, Carbamoyl phosphate synthase small chain (Q87SF4; by sequence model)
- Vibrio vulnificus (strain CMCP6): carA, Carbamoyl phosphate synthase small chain (Q8DEM1; by sequence model); carB, Carbamoyl phosphate synthase large chain (Q8DEM2; by sequence model)
- Vibrio vulnificus (strain YJ016): carB, Carbamoyl phosphate synthase large chain (Q7MNU0; by sequence model); carA, Carbamoyl phosphate synthase small chain (Q7MNU1; by sequence model)
- Wigglesworthia glossinidia brevipalpis: carA, Carbamoyl phosphate synthase small chain (Q8D3H7; by sequence model)
- Xanthomonas campestris pv. campestris (strain ATCC 33913 / DSM 3586 / NCPPB 528 / LMG 568 / P 25): carA, Carbamoyl phosphate synthase small chain (P58896; by sequence model); carB, Carbamoyl phosphate synthase large chain (P58943; by sequence model)
- Xanthomonas citri pv. citri (strain 306): carA, Carbamoyl phosphate synthase small chain (P58895; by sequence model); carB, Carbamoyl phosphate synthase large chain (P58942; by sequence model)
- Xylella fastidiosa (strain 9a5c): carB, Carbamoyl phosphate synthase large chain (Q9PEC1; by sequence model); carA, Carbamoyl phosphate synthase small chain (Q9PEC2; by sequence model)
- Xylella fastidiosa (strain Temecula1 / ATCC 700964): carB, Carbamoyl phosphate synthase large chain (Q87EB8; by sequence model); carA, Carbamoyl phosphate synthase small chain (Q87EB9; by sequence model)
- Yarrowia lipolytica (strain CLIB 122 / E 150) (Yeast) (Candida lipolytica): CPA1, Carbamoyl phosphate synthase arginine-specific small chain (Q6C9Y4; by similarity)
- Yersinia pestis: carB, Carbamoyl phosphate synthase large chain (Q8ZIL4; by sequence model); carA, Carbamoyl phosphate synthase small chain (Q8ZIL5; by sequence model)
- Yersinia pseudotuberculosis serotype I (strain IP32953): carA, Carbamoyl phosphate synthase small chain (Q66ER8; by sequence model)
- Zymomonas mobilis subsp. mobilis (strain ATCC 31821 / ZM4 / CP4): carA, Carbamoyl phosphate synthase small chain (O50235; by sequence model); carB, Carbamoyl phosphate synthase large chain (O50236; by sequence model)

Literature: PMID:10387030, PMID:9914247, PMID:9818189, PMID:12130656, PMID:5326356, PMID:5329589, PMID:5442268, PMID:8916922
